Organism: Homo sapiens
Source: DisGeNet, disease

Members (6):
CRH, HSD17B4, POMC, TSC1, TSC2, UPB1

Category: Symptomatic Infantile Spasms